gluconeogenesis I

Organism: Homo sapiens
Source: HumanCyc (Pathway Commons 12) GLUCONEO-PWY

Steps in order:

Step 1: (S)-malate + NAD+ ↔ oxaloacetate + NADH + H+
(S)-malate + NAD+ <=> NADH + H+ + oxaloacetate
Location: cytosol
Catalyst: cytosolic malate dehydrogenase | malate dehydrogenase subunit (MDH1) | mitochondrial malate dehydrogenase (MDH2) [mitochondrial matrix] (EC 1.1.1.37)
Where:
  cytosolic malate dehydrogenase = complex of 2 malate dehydrogenase subunit (MDH1)
PMID: 6625603, 606506
Followed by: step 2

Step 2: oxaloacetate + ATP → CO2 + phosphoenolpyruvate + ADP
ATP + oxaloacetate → ADP + CO2 + phosphoenolpyruvate
Location: cytosol
Catalyst: Phosphoenolpyruvate carboxykinase, cytosolic [GTP] (PCK1) (EC 4.1.1.49)
Followed by: step 6

Step 3: (S)-malate + NAD+ → CO2 + pyruvate + NADH
(S)-malate + NAD+ → NADH + CO2 + pyruvate
Location: cytosol
Catalyst: NAD-ME (ME2) [mitochondrion] | NADP-dependent malic enzyme, mitochondrial (ME3) [mitochondrion] | NADP-dependent malic enzyme (ME1) (EC 1.1.1.38)
Followed by: step 5

Step 4: (S)-malate + NADP+ → CO2 + pyruvate + NADPH
NADP+ + (S)-malate → NADPH + CO2 + pyruvate
Location: cytosol
Catalyst: NADP-dependent malic enzyme (ME1) | NAD-ME (ME2) [mitochondrion] | NADP-dependent malic enzyme, mitochondrial (ME3) [mitochondrion] (EC 1.1.1.40)
Followed by: step 5

Step 5: pyruvate + ATP + H2O → phosphoenolpyruvate + AMP + phosphate + 2 H+
ATP + H2O + pyruvate → 2 H+ + phosphate + phosphoenolpyruvate + AMP
Location: cytosol
EC 2.7.9.2
Followed by: step 6

Step 6: 2-phospho-D-glycerate ↔ phosphoenolpyruvate + H2O
2-phospho-D-glycerate <=> H2O + phosphoenolpyruvate
Location: cytosol
Catalyst: MBP-1 | MSE | NSE (ENO2) [cytoplasm] (EC 4.2.1.11)
Where:
  MBP-1 = complex of 2 MBP-1 (ENO1)
  MSE = complex of 2 MSE (ENO3)
Followed by: step 7

Step 7: 3-phospho-D-glycerate ↔ 2-phospho-D-glycerate
3-phospho-D-glycerate <=> 2-phospho-D-glycerate
Location: cytosol
Catalyst: phosphoglycerate mutase | GHAP (VCAN) [proteinaceous extracellular matrix] | PGAM-B (PGAM1) | EC_5.4.2.4 (PGAM-B) | BPGM | DJ834A16.1 (FRAGMENT) | PGAM-M (PGAM2) (EC 5.4.2.1)
Followed by: step 8

Step 8: 3-phospho-D-glycerate + ATP ↔ 1,3-bisphospho-D-glycerate + ADP
ATP + 3-phospho-D-glycerate <=> ADP + 1,3-bisphospho-D-glycerate
Location: cytosol
Catalyst: phosphoglycerate kinase (HS16267-MONOMER) | Phosphoglycerate kinase 2 (PGK2) | PRP 2 (PGK1) (EC 2.7.2.3)
Followed by: step 9

Step 9: D-glyceraldehyde 3-phosphate + NAD+ + phosphate ↔ 1,3-bisphospho-D-glycerate + NADH + H+
D-glyceraldehyde 3-phosphate + NAD+ + phosphate <=> NADH + H+ + 1,3-bisphospho-D-glycerate
Location: cytosol
Catalyst: Glyceraldehyde-3-phosphate dehydrogenase, testis-specific (GAPDHS) | GAPDH | GAPDH (HS16973-MONOMER) | GAPDH (HS17733-MONOMER) | GAPDH (HS17313-MONOMER) | GAPDH (HS17391-MONOMER) | GAPDH (HS17569-MONOMER) | GAPDH (HS17738-MONOMER) | GAPDH (HS17086-MONOMER) | GAPDH (HS15058-MONOMER) | GAPDH (HS17248-MONOMER) (EC 1.2.1.12)
Where:
  GAPDH = complex of 4 glyceraldehyde-3-phosphate dehydrogenase monomer (GAPDH)
PMID: 3170585
Followed by: step 10

Step 10: fructose-1,6-bisphosphate ↔ dihydroxyacetone phosphate + D-glyceraldehyde 3-phosphate
fructose-1,6-bisphosphate <=> D-glyceraldehyde 3-phosphate + dihydroxyacetone phosphate
Location: cytosol
Catalyst: Fructose-bisphosphate aldolase C | fructose-bisphosphate aldolase B | Fructose-bisphosphate aldolase A (EC 4.1.2.13)
Where:
  fructose-bisphosphate aldolase B = complex of 4 Fructose-bisphosphate aldolase B (ALDOB)
  Fructose-bisphosphate aldolase A = complex of 4 Fructose-bisphosphate aldolase A (ALDOA)
PMID: 4982047, 2649152
Followed by: step 11

Step 11: fructose-1,6-bisphosphate + H2O → D-fructose 6-phosphate + phosphate
fructose-1,6-bisphosphate + H2O → D-fructose 6-phosphate + phosphate
Location: cytosol
Catalyst: Fructose-1,6-bisphosphatase isozyme 2 (FBP2) | Fructose-1,6-bisphosphatase 1 (FBP1) (EC 3.1.3.11)
Followed by: step 12

Step 12: beta-D-glucose 6-phosphate ↔ D-fructose 6-phosphate
beta-D-glucose 6-phosphate <=> D-fructose 6-phosphate
Location: cytosol
Catalyst: GPI (EC 5.3.1.9)

Participating genes (35): ALDOA, ALDOB, BPGM, DJ834A16.1 (FRAGMENT), ENO1, ENO2, ENO3, FBP1, FBP2, GAPDH, GAPDHS, GPI, HS15058-MONOMER, HS16267-MONOMER, HS16973-MONOMER, HS17086-MONOMER, HS17248-MONOMER, HS17313-MONOMER, HS17391-MONOMER, HS17569-MONOMER, HS17733-MONOMER, HS17738-MONOMER, MDH1, MDH2, ME1, ME2, ME3, PCK1, PGAM-B, PGAM1, PGAM2, PGK1, PGK2, VCAN, phosphoglycerate mutase